Level of organisation: Molecular
Cell type: neuron
Component: process neurotransmitter secretion (GO:0007269), action increased
Upstream events: prolonged, Depolarization of neuronal membrane
Downstream events: Overactivation, muscle contraction

Name: Overactivation, Neuronotransmitter release
Key event 600, AOP-Wiki

Part of:
- Axonal sodium channel modulation leading to acute mortality (AOP 96, as key event)